Reaction: 1,2-Diacyl-sn-glycerol(16:0/18:2(9Z,12Z)) (MNXM1091513) + CDP-ethanolamine (MNXM1103456) = Phosphatidylethanolamine(16:0/18:2(9Z,12Z)) (MNXM1093849) + CMP (MNXM1103302)
Not balanced or not checked.
Compounds:
- 1,2-Diacyl-sn-glycerol(16:0/18:2(9Z,12Z)) (MNXM1091513; biggM:12dgr160182n6)
- CDP-ethanolamine (MNXM1103456; chebi:57876), C11H19N4O11P2, charge -1, SMILES NC1=NC(=O)N([C@@H]2O[C@H](COP(=O)([O-])OP(=O)([O-])OCC[NH3+])[C@@H](O)[C@H]2O)C=C1
- Phosphatidylethanolamine(16:0/18:2(9Z,12Z)) (MNXM1093849; biggM:pe160182n6)
- CMP (MNXM1103302; chebi:60377), C9H12N3O8P, charge -2, SMILES NC1=NC(=O)N([C@@H]2O[C@H](COP(=O)([O-])[O-])[C@@H](O)[C@H]2O)C=C1

The same reaction in each source database:
- BiGG: CMP C9H12N3O8P + H+ + Phosphatidylethanolamine(16:0/18:2(9Z,12Z)) = CDPethanolamine C11H19N4O11P2 + 1,2-Diacyl-sn-glycerol(16:0/18:2(9Z,12Z))

Names: CDP-ethanolamine: diacylglycerol ethanolamine phosphotransferase (16:0/18:2(9Z,12Z))

Source identifiers: BiGG ETHAPT_PALM_LNA_c
MetaNetX MNXR156270
